Transport; Inner Membrane in Shigella flexneri 2a str. 2457T
Subsystem of iS_1188, a genome-scale metabolic model of Shigella flexneri 2a str. 2457T. It holds 17 reactions.

1. Butyrate transport via proton symport, reversible (periplasm)
   Butyrate (n-C4:0) [periplasm] + H+ [periplasm] <-> Butyrate (n-C4:0) [cytosol] + H+ [cytosol]

2. 3-(3-hydroxyphenyl)propionate transport via proton symport, reversible (periplasm)
   3-(3-hydroxy-phenyl)propionate [periplasm] + H+ [periplasm] <-> 3-(3-hydroxy-phenyl)propionate [cytosol] + H+ [cytosol]

3. Cytosine transport in via proton symport (periplasm)
   Cytosine [periplasm] + H+ [periplasm] -> Cytosine [cytosol] + H+ [cytosol]

4. Na+/Propionate symporter (periplasm)
   Sodium [periplasm] + Propionate (n-C3:0) [periplasm] -> Sodium [cytosol] + Propionate (n-C3:0) [cytosol]

5. L-asparagine reversible transport via proton symport (periplasm)
   L-Asparagine [periplasm] + H+ [periplasm] <-> L-Asparagine [cytosol] + H+ [cytosol]

6. 5-Dehydro-D-gluconate transport via proton symport, reversible (periplasm)
   5-Dehydro-D-gluconate [periplasm] + H+ [periplasm] <-> 5-Dehydro-D-gluconate [cytosol] + H+ [cytosol]

7. L-xylulose transport in via proton symport (periplasm)
   H+ [periplasm] + L-Xylulose [periplasm] -> H+ [cytosol] + L-Xylulose [cytosol]

8. D-allose transport via ABC system (periplasm)
   D-Allose [periplasm] + ATP [cytosol] + H2O [cytosol] -> ADP [cytosol] + D-Allose [cytosol] + H+ [cytosol] + Phosphate [cytosol]

9. S-methylmethionine permease (periplasm)
   H+ [periplasm] + S-Methyl-L-methionine [periplasm] -> H+ [cytosol] + S-Methyl-L-methionine [cytosol]

10. Cyanate transport via proton symport (periplasm)
   Cyanate [periplasm] + H+ [periplasm] -> Cyanate [cytosol] + H+ [cytosol]

11. Acetoacetate transport via proton symport  (periplasm)
   Acetoacetate [periplasm] + H+ [periplasm] <-> Acetoacetate [cytosol] + H+ [cytosol]

12. Cytidine transport in via proton symport (periplasm)
   Cytidine [periplasm] + H+ [periplasm] <-> Cytidine [cytosol] + H+ [cytosol]

13. Lactose transport via proton symport (periplasm)
   H+ [periplasm] + Lactose [periplasm] <-> H+ [cytosol] + Lactose [cytosol]

14. Xanthosine transport via proton symport (periplasm)
   H+ [periplasm] + Xanthosine [periplasm] <-> H+ [cytosol] + Xanthosine [cytosol]

15. L-idonate transport via proton symport, reversible (periplasm), EC 3.6.3
   H+ [periplasm] + L-Idonate [periplasm] <-> H+ [cytosol] + L-Idonate [cytosol]

16. Uridine transport in via proton symport (periplasm)
   H+ [periplasm] + Uridine [periplasm] <-> H+ [cytosol] + Uridine [cytosol]

17. 3-hydroxycinnamic acid transport via proton symport, reversible (periplasm)
   3-hydroxycinnamic acid [periplasm] + H+ [periplasm] <-> 3-hydroxycinnamic acid [cytosol] + H+ [cytosol]